# Mitochondrial amino acid transporter subfamily
Organism: Homo sapiens
Source: scConnect, family

Members (15):
1. SLC25A12, SLC25A13, SLC25A15, SLC25A18, SLC25A2, SLC25A20, SLC25A22, SLC25A29, SLC25A38, SLC25A39, SLC25A40, SLC25A44, SLC25A45, SLC25A47, SLC25A48